Organism: Lactiplantibacillus plantarum (strain ATCC BAA-793 / NCIMB 8826 / WCFS1) (Lactobacillus plantarum)

Sub-pathway: L-glutamate 5-semialdehyde from L-glutamate
Step 1 of 2: Glutamate 5-kinase, gene proB (lp_0016), UniProt Q890J5, EC 2.7.2.11
  L-glutamate + ATP = L-glutamyl 5-phosphate + ADP [RHEA:14877]
  Location: Cytoplasm
  Evidence for the pathway: by sequence model
Step 2 of 2: Gamma-glutamyl phosphate reductase, gene proA (lp_0017), UniProt Q890J4, EC 1.2.1.41
  L-glutamate 5-semialdehyde + phosphate + NADP(+) = L-glutamyl 5-phosphate + NADPH + H(+) [RHEA:19541]
  Location: Cytoplasm
  Evidence for the pathway: by sequence model

Pathway: L-proline biosynthesis (amino-acid biosynthesis) in Lactiplantibacillus plantarum (strain ATCC BAA-793 / NCIMB 8826 / WCFS1) (Lactobacillus plantarum).
